DSPP (Homo sapiens): relations recorded in Comparative Toxicogenomics Database
This database curates links between chemicals and genes. Its gene-to-gene pairs are inferred by rule, often only because both genes are linked to the same chemical, so the cited papers may not show a direct effect.

DSPP is affected by 2-(2-amino-3-methoxyphenyl)chromen-4-one [PMID 24102669]; 5-aza-2'-deoxycytidine [PMID 21856257]; CGP 52608 [PMID 28238834]; Chitosamine [PMID 20458730]; Glucosamine [PMID 20458730]; L-ascorbic acid 2-phosphate [PMID 35738543]; Manganese [PMID 17175027]; N-acetyl-L-cysteine [PMID 20951298]; Phenylamil [PMID 24102669]; aflatoxin B1 [PMID 27153756]; benzo[a]pyrene [PMID 22316170, 27901495]; cadmium atom [PMID 35301059]; cannabidiol [PMID 33872753]; dexamethasone [PMID 35738543]; doxorubicin [PMID 16404146]; folic acid [PMID 21867686]; glycerol 2-phosphate [PMID 35738543]; kojic acid [PMID 16595896]; lead nitrate [PMID 35738543]; malathion [PMID 37047231]; manganese(II) chloride [PMID 17175027]; quercetin [PMID 24102669]; simvastatin [PMID 19249597].
DSPP is in a complex with RORA.